Organism: Homo sapiens
Source: ICELLNET, functional category of intercellular communication
Parent category: receptor

Members (7):
- KIR2DL1, KIR2DL2, KIR2DL3, KIR2DL4, KIR3DL1, KIR3DL2, KIR3DL3

Category: checkpoint kir